microRNA: hsa-miR-148a-3p
Species: Homo sapiens
Database: DIANA-TarBase

Experimentally supported targets (257):
ACACA, ACKR3, ADGRD1, ADORA2B, AGO2, AKAP13, ALDOA, AMMECR1, AMPD3, ANKRD44, AP2B1, AP3B1, APC, APP, ARFGEF1, ARHGAP35, ARL6IP1, ARL8B, ASPH, ATG4B, ATP2B4, ATP8A1, ATP8B2, ATXN10, AURKB,
B2M, BCL2L11, BEX1, BMP2K, BNIP2, BTBD3, BTRC, C1GALT1, C6orf62, CACNB2, CALR, CAND1, CARNMT1, CASD1, CAST, CCDC80, CCND2, CCNI, CDK1, CDKN1A, CDKN1B, CENPP, CHMP3, CLDN12, CLN6,
CMTR2, CNTN4, COL6A3, COLGALT1, COX5B, CTBP1, CTNND1, CTSA, CTSC, CYTH3, DCAF16, DCP2, DDX21, DENND1B, DHCR24, DNMT1, DSTYK, DUSP5, DYNC2H1, DYRK1B, ELL, ELMOD2, ELOA, EPAS1, EPS15,
FAM168B, FARSB, FGF2, FLNA, FRS2, FXR1, FZD6, GDI1, GHDC, GNAI1, GOLGB1, GRPEL2, HECTD1, HERC1, HHEX, HLA-A, HLA-B, HLA-C, HMGB1, HNRNPM, HSPH1, HTRA2, IARS1, IFI30, IFT172,
IGFBP3, IL6ST, IPO5, ITGA3, ITGA5, ITGB8, ITPK1, JARID2, KCNC1, KCNMA1, KDM3B, KDSR, KIF2C, LDLR, LEMD2, LGALS8, LIPA, LIX1L, LMNA, LMNB1, LRPPRC, LRRC8B, MACF1, MAF, MAP3K9,
MARCHF7, MARCKS, MAST4, MATR3, MCM3AP, MED14, MLLT10, MLYCD, MOB1A, MOK, MPRIP, MRPS30, MRPS7, MSN, MTPN, NAA38, NAP1L1, NCKAP1, NCLN, NFIX, NFKB1, NFYA, NIP7, NRBP1, NRP1,
NSMF, NUP155, OBSL1, OSMR, PAPSS1, PAPSS2, PATL1, PBXIP1, PDE4DIP, PGAP4, PHAX, PHF20, PHKA1, PLAGL1, PNPLA6, PPARA, PPIF, PPM1A, PPP1R12B, PPP1R15B, PRELID3B, PREPL, PRNP, PTGER3, PTPN1,
PTPN14, PUM2, QKI, RAB34, RAB6A, RAI14, RASGRP1, RC3H1, REL, RELCH, RIC1, RMDN3, RNF103, RNF125, RNPEPL1, RO60, ROCK1, RSBN1L, SAMD12, SAMD15, SBF2, SCAF11, SEC23A, SERPINE1, SESN2,
SLC16A9, SLC25A38, SLC7A5, SLIT2, SLK, SMAD2, SMAP1, SMARCAD1, SNRK, SNX7, SPATA2, SPIRE1, SSH2, STAT1, STX11, STX6, SUCO, SUPT20H, SYVN1, TASOR, TBL1XR1, TCTN1, TET2, TGIF2, TKT,
TLR7, TMEM170A, TMEM214, TMEM9B, TPR, TRAK2, TSPYL1, TTBK2, TUBB2A, TUBB6, UBAP2L, UBE2D3, UBLCP1, UBR4, UGCG, USP28, USP7, USP9X, UVRAG, VASH2, VEGFA, VPS37A, WBP1L, WDR36, WTAP,
YWHAB, ZBTB35, ZBTB8A, ZDHHC17, ZFYVE26, ZNF239, ZNF460
